Pathway: L-methionine biosynthesis via salvage pathway
Organism: Staphylococcus aureus (strain Newman)

Class: Amino-acid biosynthesis

Sub-pathway: S-methyl-5-thio-alpha-D-ribose 1-phosphate from S-methyl-5'-thioadenosine (hydrolase route)
Step 1 of 2: 5'-methylthioadenosine/S-adenosylhomocysteine nucleosidase, gene mtnN (NWMN_1501), UniProt A6QHE1, EC 3.2.2.9
  S-adenosyl-L-homocysteine + H2O = S-(5-deoxy-D-ribos-5-yl)-L-homocysteine + adenine [RHEA:17805]
  S-methyl-5'-thioadenosine + H2O = 5-(methylsulfanyl)-D-ribose + adenine [RHEA:13617]
  5'-deoxyadenosine + H2O => 5-deoxy-D-ribose + adenine [RHEA:29859]
  Function: Catalyzes the irreversible cleavage of the glycosidic bond in both 5'-methylthioadenosine (MTA) and S-adenosylhomocysteine (SAH/AdoHcy) to adenine and the corresponding thioribose, 5'-methylthioribose and S-ribosylhomocysteine, respectively. Also cleaves 5'-deoxyadenosine, a toxic by-product of radical S-adenosylmethionine (SAM) enzymes, into 5-deoxyribose and adenine.
  Evidence for the pathway: by sequence model
